regulation of glucose metabolism enabled by nr4a1 (D.rerio)
Organism: Danio rerio
Type: Gene Ontology causal activity model
Gene products: nr4a1

Activities:
1. activity of nr4a1 [PMID 35547009]
   is causally upstream of or within regulation of glucose metabolic process [PMID 35547009]